Adropin regulates pyruvate dehydrogenase in cardiac cells via a novel GPCR-MAPK-PDK4 signaling pathway
Adropin regulates pyruvate dehydrogenase in cardiac cells via a novel GPCR-MAPK-PDK4 signaling pathway. Dharendra Thapa, et al. Redox Biol. 2018 Sep;18:25-32. PMC6008287, F35

Automatic matches of the figure's words to Homo sapiens gene names (unchecked): GPR19, GTF2H2, IFI44, WDR77, H3P33, PSMC6, CDKL1, CDK20, NUP43, H3P30, PDK4, PDP1, DLAT, DLD, PDHA1, PDHA2, PDHB, PDHX
